Translation/ other

Organism: Bacillus subtilis 168
Source: SubtiWiki functional category

Genes and their functions:
- deaD (BSU_39110): RNA helicase
   product: DEAD-box RNA helicase
   reaction: RNA helicase; ATP + H2O => ADP + H+ + phosphate (according to UniProt)
- defA (BSU_15720): translation
   product: formylmethionine deformylase
   EC: 3.5.1.88
   reaction: H2O + N-terminal N-formyl-L-methionyl-[peptide] => formate + N-terminal L-methionyl-[peptide] (according to UniProt); binds and inhibits ptkA during oxidative stress [PMID 38857388]
- dtd (BSU_27590): prevention of misincorporation of D-amino acids into proteins
   product: D-aminoacyl-tRNA deacylase
- map (BSU_01380): removal of N-terminal methionine from nascent proteins
   product: methionine aminopeptidase
   EC: 3.4.11.18
   reaction: Release of N-terminal amino acids, preferentially methionine, from peptides and arylamides (according to UniProt)
   localization: cytoplasm (according to Swiss-Prot)
- mifM (BSU_23880): control of yidC2 translation
   product: sensor of SpoIIIJ activity
   reaction: acts as a kind of "leader peptide" that does or does not allow translation through a hairpin structure in the yidC2 mRNA [PMID 19779460]
   localization: membrane [PMID 19779460]
- pth (BSU_00530): ribosome-associated quality control
   product: peptidyl-tRNA hydrolase
   EC: 3.1.1.29
   reaction: H2O + N-acyl-L-α-aminoacyl-tRNA => N-acyl-L-amino acid + H+ + tRNA (according to UniProt)
   localization: cytoplasm (according to UniProt)
   essential: yes
- yflG (BSU_07690): removal of N-terminal methionine from nascent proteins
   product: methionine aminopeptidase
   reaction: Release of N-terminal amino acids, preferentially methionine, from peptides and arylamides (according to UniProt)
   localization: cytoplasm (according to Swiss-Prot)
- yqeL (BSU_25620): translation
   product: ribosomal silencing factor
   reaction: silences translation by binding to the L14 protein of the large ribosomal subunit and, as a consequence, impairs subunit joining [PMID 22829778]; dissociates the vacant 70S ribosomes during nutrient limitation BioRxiv
- yqeT (BSU_25450): unknown
   localization: cytoplasm (according to Swiss-Prot)

Parent categories: Information processing > Protein synthesis, modification and degradation > Translation
